Organism: Salmonella arizonae (strain ATCC BAA-731 / CDC346-86 / RSK2980)

Member: Thymidylate synthase, gene thyA (SARI_04659), UniProt A9MS82, EC 2.1.1.45
  dUMP + (6R)-5,10-methylene-5,6,7,8-tetrahydrofolate = 7,8-dihydrofolate + dTMP [RHEA:12104]
  Location: Cytoplasm
  Function: Catalyzes the reductive methylation of 2'-deoxyuridine-5'-monophosphate (dUMP) to 2'-deoxythymidine-5'-monophosphate (dTMP) while utilizing 5,10-methylenetetrahydrofolate (mTHF) as the methyl donor and reductant in the reaction, yielding dihydrofolate (DHF) as a by-product. This enzymatic reaction provides an intracellular de novo source of dTMP, an essential precursor for DNA biosynthesis.
  Evidence for the pathway: by sequence model

Pathway: dTTP biosynthesis (pyrimidine metabolism) in Salmonella arizonae (strain ATCC BAA-731 / CDC346-86 / RSK2980).
